Organism: Escherichia coli K-12 MG1655
Location: Cell inner membrane; Multi-pass membrane protein
General function: Involved in cation transmembrane transporter activity
Specific function: Iron-efflux transporter responsible for iron detoxification. Also able to transport Zn(2+) in a proton- dependent manner

## Metabolites
Cadmium; Hydrogen ion; Iron; Manganese; Nickel; Zinc

## Gene Ontology
Component: cell part; membrane
Function: cation transmembrane transporter activity; ion transmembrane transporter activity; substrate-specific transmembrane transporter activity; transmembrane transporter activity; transporter activity
Process: cation transport; establishment of localization; ion transport; transmembrane transport; transport

## References
PMID 9278503, PMID 15919996, PMID 15549269, PMID 16738553, PMID 8346018, PMID 15258151

Protein: Ferrous-iron efflux pump fieF (fieF, b3915, UniProt P69380)